Characterised fungal biosynthetic genes: UCS1025A (FunBGCs)

Organism: Acremonium sp. KY4917

Genes, in cluster order
- ucsI (QBC88153.1; 292 aa, +): medium-chain dehydrogenase/reductase UcsI